6-deoxo-28-norteasterone (cpd39716) in ModelSEED biochemistry

formula C27H48O3, charge 0; SMILES CC(C)C[C@@H](O)[C@H](O)[C@@H](C)[C@H]1CC[C@H]2[C@@H]3CC[C@H]4C[C@@H](O)CC[C@]4(C)[C@H]3CC[C@]12C; InChIKey FHSVMYDBGPVTTJ-ZYHYDSQVSA-N

Synonyms: 6-deoxo-28-norTE

MetaCyc CPD-25282; ChEBI 188985

Formed in:
- O2 + Reduced flavin + (22S)-22-hydroxycholestanol <=> H2O + H+ + Flavin + 6-deoxo-28-norteasterone (rxn59948)
Consumed in:
- 2 O2 + 6-deoxo-28-norteasterone + 2 reduced [NADPH--hemoprotein reductase] <=> 3 H2O + 2 H+ + 28-norteasterone + 2 oxidized [NADPH--hemoprotein reductase] (rxn56858)
- O2 + 6-deoxo-28-norteasterone + reduced [NADPH--hemoprotein reductase] <=> H2O + H+ + 6alpha-hydroxy-28-norteasterone + oxidized [NADPH--hemoprotein reductase] (rxn56859)
- O2 + Reduced flavin + 6-deoxo-28-norteasterone <=> 2 H2O + H+ + Flavin + 3-dehydro-6-deoxo-28-norteasterone (rxn59803)